Pathway: oxylipin biosynthesis
Organism: Tanacetum cinerariifolium (Dalmatian daisy) (Chrysanthemum cinerariifolium)

Class: Lipid metabolism

Member: Lipoxygenase 1, chloroplastic, gene LOX1, UniProt R9WTS6, EC 1.13.11.-
  (9Z,12Z,15Z)-octadecatrienoate + O2 => 13-hydroperoxy-(9Z,11E,15Z)-octadecatrienoate [RHEA:60904] PMID:23893337
  Cofactors: Fe cation
  Location: Plastid, chloroplast
  Evidence for the pathway: by sequence model
Member: Lipoxygenase 2, chloroplastic, gene LOX2, UniProt R9WS04, EC 1.13.11.-
  Cofactors: Fe cation
  Location: Plastid, chloroplast
  Function: Plant lipoxygenases may be involved in a number of diverse aspects of plant physiology including growth and development, pest resistance, and senescence or responses to wounding. Catalyzes the hydroperoxidation of lipids containing a cis,cis-1,4-pentadiene structure.
  Evidence for the pathway: by sequence model
